Hyperphosphorylation of Tau leads to Synaptic dysfunction
Key event relationship 3843, AOP-Wiki
Upstream event: Hyperphosphorylation of Tau
Downstream event: Synaptic dysfunction

Part of:
- Inhibition of brain insulin-degrading enzyme (IDE) leads to cognitive decline (adult) (AOP 652)